# Alatrofloxacin
KEGG drug group DG01214

[Class]
- Antibacterial
- DG01550  Quinolone
- DG01549  Fluoroquinolone

[Members]
- D07562  Alatrofloxacin (INN)
- D02470  Alatrofloxacin mesylate (USAN)
